Candidate Homo sapiens genes, from OCR of the figure and alias matching: RGS2, TPK1, TF

Caption: Two major pathways in S. cerevisiae sense extracellular glucose. All paralogous components are in dark red. GPCR: G-protein coupled receptor; GAP: GTPase-activating protein; GEF: guanine nucleotide exchange factor; AC: adenylyl cyclase; rPKA: regulatory subunit of protein kinase A; cPKA: catalytic subunit of protein kinase A; TF: transcription factor
Paper: Non-redundant roles for paralogous proteins in the yeast glucose-sensing pathway. Yibo Si, et al. bioRxiv. 2025 Oct 07;37(2). PMC12632388, F1
Pathway figure: Yeast glucose sensing pathways
